Regulon: FixJ regulon
Species: Azorhizobium caulinodans ORS 571
Database: RegPrecise 3
Biological process: Oxidative stress response
Effector: Oxygen
Regulator family: LuxR
Regulator locus tag: AZC_4654
Regulog: FixJ - Rhizobiales
Regulator type: Transcription factor
Regulation mode: activator
Size: 3 genes in 2 operons
Method: comparative genomics reconstruction; positions are relative to the first gene's start codon

Regulated operons:
- fixK. Sites: CTCCGTAAAATCACCTAC at -118 (score 4); CTACGCAATACTACTTAA at -104 (score 4.6); TTAAGGGCTGGGCCCTAA at -90 (score 3.7). Genes: fixK (AZC_4653): Nitrogen fixation and oxygen response transcriptional regulator FixK, Crp family.
- nifA-AZC_1048. Site: CTCCGCGGTTTCCATTAT at -114 (score 3.1). Genes: nifA (AZC_1049): Nitrogen fixation transcriptional regulator NifA, Fis family; AZC_1048: (FeS)4 cluster domain protein, co-localized with NifA.
